A logical model


Species
- TCR: levels 0-1; fixed. Reviews: Davis, Trends In Immunology, 2011 (doi:10.1016/j.it.2010.11.003): Lck is constitutively active, and it is recruited to TCR complex upon stimulation.  apers: Herndon, Journal of Immunology, 2001 (doi:10.4049/jimmunol.166.9.5654): LAT-SLP-76 regulate NFkB activation in response to TCR/CD28. - In Jurkat cell line.
- CD28: levels 0-1; fixed. HGNC:1653  Reviews: Schulze-Luehrmann, Immunity, 2006 (doi:10.1016/j.immuni.2006.10.010): TCR signaling to NFkB.  Miller, Immunological Research, 2009 (doi:10.1007/s12026-009-8097-6): Review on CD28. It mediates PKCtheta recruitment to the immunological synapse.  Riha, Self/nonself, 2010 (doi:10.4161/self.1.3.12968): CD28 co-signaling.  Isakov, Frontiers In Immunology, 2012 (doi:10.3389/fimmu.2012.00273): Signals from CD28 to PKC theta.  Chen, Nature Reviews. Immunology, 2013 (doi:10.1038/nri3405): Co-signaling receptors.  Papers: Salojin, Journal of Immunology, 1999 (PMID: 10395678): TCR and
- TLR5: levels 0-1; fixed. HGNC:11851  Reviews: Kawai, Cell Death and Differentiation, 2006 (doi:10.1038/sj.cdd.4401850)  Troutman, Cell Cycle, 2012 (doi:10.4161/cc.21572)  MacLeod, Science Signaling, 2007 (doi:10.1126/stke.4022007pe48) - In T cells  Papers: Bradao, Gut Microbes, 2015 (doi:10.1080/19490976.2015.1034417) - In primary small intestinal epithelial cells
- CD4: levels 0-1. HGNC:1678  Papers: Holdorf, Nature Immunology, 2002 (10.1038/ni761): CD4 and CD28 recruit an stabilize Lck at the immunological synapse. - In Jurkat T cells, DO11.10 T cells and 3.L2 T cells.  Li, Nature Immunology, 2004 (10.1038/ni1095): CD4 accumulates Lck at the Immunological Synapse. - In transfected (Lck-GFP) 5C.C7 T cell blasts.
- PTPRC: symbol CD45; levels 0-1. HGNC:9666  Schoenborn, Scien Signaling, 2011 (10.1126/scisignal.2001893): LCK regulation by CD45 and CSK. In Jurkat T cell line E6-1, JCaM1, J45, P116 and J14 T cell lines.
- CD6: levels 0-1. HGNC:1691  Papers: Hassan, European Journal of Immunology, 2004 (doi:10.1002/eji.200424856): CD6 in T cell activation.  Hassan, Journal of Cellular Biology, 2006 (doi:10.1128/MCB.00688-06): CD6 costimulation requires SLP-76. - In Jurkat and Human primary T cells.  Roncagalli, Nature Immunology, 2014 (doi:10.1038/ni.2843): Proteomics of ZAP70. - In murine primary CD4 T cells.  Breuning, Molecular and Cellular Biology, 2017, (doi: 10.1128/MCB.00071-17): CD6-GADS-SLP76. - In human primary CD4 T cells and Jurkat T cell line.
- MyD88: levels 0-1. HGNC:7562  Reviews: Kawai, Cell Death and Differentiation, 2006 (doi:10.1038/sj.cdd.4401850)  Troutman, Cell Cycle, 2012 (doi:10.4161/cc.21572)  Chattopadhyay, Cytokine & growth factor reviews, 2014 (doi:10.1016/j.cytogfr.2014.06.002)  Papers: Choi, Journal of Biologica Chemistry, 2010 (doi:10.1074/jbc.M110.158394) - In mouse primary epithelial cells  George, Journal of Biological Chemistry, 2011 (doi:10.1074/jbc.M110.159996) - In Human embryonic kidney (HEK) 293 cells.  Bradao, Gut Microbes, 2015 (doi:10.1080/19490976.2015.1034417) - In primary small intestinal epithelial cells
- TRIF1: symbol TICAM1; levels 0-1. HGNC:18348  Reviews: MacLeod, Science Signaling, 2007 (doi:10.1126/stke.4022007pe48) - In T cells  Troutman, Cell Cycle, 2012 (doi:10.4161/cc.21572)  Papers: Choi, Journal of Biologica Chemistry, 2010 (doi:10.1074/jbc.M110.158394) - In mouse primary epithelial cells  Bradao, Gut Microbes, 2015 (doi:10.1080/19490976.2015.1034417) - In primary small intestinal epithelial cells
- TRAF6: levels 0-1. HGNC:12036  Reviews: Kawai, Cell Death and Differentiation, 2006 (doi:10.1038/sj.cdd.4401850)  Troutman, Cell Cycle, 2012 (doi:10.4161/cc.21572)  Ajibade, Trends in Immunology, 2013 (doi:10.1016/j.it.2013.03.007)  Chattopadhyay, Cytokine & growth factor reviews, 2014 (doi:10.1016/j.cytogfr.2014.06.002)  Papers: Gohda, Journal of Immunology, 2004 (doi:10.4049/jimmunol.173.5.2913) - In mouse macrophages  Muroi, Journal of leucocyte biology, 2008 (doi:10.1189/jlb.0907629) - human embryonic kidney (HEK)293 cell line
- TCR with phosphorylated ITAMs: symbol TCRp; levels 0-1. Reviews: Kane, Current Opinion in Immunology (doi:10.1016/S0952-7915(00)00083-2): TCR signaling review.  Huang, Journal Of Biological Chemistry, 2004 (doi:10.1074/jbc.R400012200): Review on TCR signaling.  Smith-Garvin, Annual Review of Immunology, 2009 (doi:10.1146/annurev.immunol.021908.132706): TCR signaling and activation.  Papers: Salojin, Journal of Immunology, 1999 (PMID: 10395678): TCR and CD28 are coupled through Zap70 to the activation of Vav-Rac1-p38 pathway.  - In Lck-negative JCaM1.6 cells, the human Jurkat cell line E6.1, P116 ZAP-70-deficient cell line (a  variant of the Jurkat
- CD28 with phosphorylated ITAMs: symbol CD28p; levels 0-1. Reviews: Schulze-Luehrmann, Immunity, 2006 (doi:10.1016/j.immuni.2006.10.010): TCR signaling to NFkB.  Miller, Immunological Research, 2009 (doi:10.1007/s12026-009-8097-6): Review on CD28. It mediates PKCtheta recruitment to the immunological synapse.  Riha, Self/nonself, 2010 (doi:10.4161/self.1.3.12968): CD28 co-signaling.  Isakov, Frontiers In Immunology, 2012 (doi:10.3389/fimmu.2012.00273): Signals from CD28 to PKC theta.  Chen, Nature Reviews. Immunology, 2013 (doi:10.1038/nri3405): Co-signaling receptors.  Papers: Kim, Journal of Biological Chemistry, 1998 (doi:10.1074/jbc.273.1.296): Gr
- CD6p: levels 0-1. HGNC:1691  Papers: Hassan, European Journal of Immunology, 2004 (doi:10.1002/eji.200424856): CD6 in T cell activation.  Hassan, Journal of Cellular Biology, 2006 (doi:10.1128/MCB.00688-06): CD6 costimulation requires SLP-76. - In Jurkat and Human primary T cells.  Roncagalli, Nature Immunology, 2014 (doi:10.1038/ni.2843): Proteomics of ZAP70. - In murine primary CD4 T cells.  Breuning, Molecular and Cellular Biology, 2017, (doi: 10.1128/MCB.00071-17): CD6-GADS-SLP76. - In human primary CD4 T cells and Jurkat T cell line.
- LCKr: levels 0-1. HGNC:6524  Reviews: Huang, Journal Of Biological Chemistry, 2004 (10.1074/jbc.R400012200): T Cell eceptor complexes.  Salmond, Immunological Reviews, 2009 (10.1111/j.1600-065X.2008.00745.x): LCK and FYN function in TCR signaling to activate T Cells.  Davis, Trends In Immunology, 2011 (doi:10.1016/j.it.2010.11.003): Lck is constitutively active, and it is recruited to TCR complex upon stimulation.  Palacios, Oncogene, 2004 (doi:10.1038/sj.onc.1208074): Fyn and Lck regulation and functions.  Papers: Schoenborn, ScienSignaling, 2011 (10.1126/scisignal.2001893): LCK regulation by CD45 and CSK. - I
- LCK1: symbol LCK; levels 0-1. HGNC:6524  Reviews: Kane, Current Opinion in Immunology, 2000 (doi:10.1016/S0952-7915(00)00083-2): TCR signaling review.  Huang, Journal Of Biological Chemistry, 2004 (doi:10.1074/jbc.R400012200): T Cell eceptor complexes.  Salmond, Immunological Reviews, 2009 (doi:10.1111/j.1600-065X.2008.00745.x): LCK and FYN function in TCR signaling to activate T Cells.  Smith-Garvin, Annual Review of Immunology, 2009 (doi:10.1146/annurev.immunol.021908.132706): TCR signaling and activation.  Wang, Cold Spring Harbor Perspectives in Biology, 2010 (10.1101/cshperspect.a002279): ZAP70 structure and functions
- FYN: levels 0-1. HGNC:4037  Reviews: Palacios, Oncogene, 2004 (doi:10.1038/sj.onc.1208074): Fyn and Lck regulation and functions.  Lovatt, Molecular and Cellular Biology, 2006 (doi:10.1128/MCB.00168-06): Lck regulates threshold and Lck and Fyn regulate magnitud in TCR signaling.  Solheim, The Journal of Biological Chemistry, 2008 (doi:10.1074/jbc.M705215200): PAG is phosphorylated by FYN which recruits CSK to the Immunological synapse.  Smith-Garvin, Annual Review of Immunology, 2009 (doi:10.1146/annurev.immunol.021908.132706): TCR signaling and activation.  Salmond, Immunological Reviews, 2009 (doi:10.1111/j.
- ABL1: levels 0-1. HGNC:76  Reviews: Wang, Current Biology, 2004 (doi:10.1016/j.cub.2004.07.012): Review on Abl.  Gu, Immunological Reviews, 2009 (doi:10.1111/j.1600-065X.2008.00751.x): Review on Abl.  Papers: Zipfel, Current Biology, 2004 (doi:10.1016/j.cub.2004.07.021): Abl phosphorylates ZAP70. - In murine splenic T cells and Jurkat T cells.  Huang, BLOOD, 2008 (doi:10.1182/blood-2007-10-118232): Abl role in actin remodeling. -  In Jurkat T cells and mouse primary CD4 T cells.
- ZAP70: levels 0-1. HGNC:12858  Reviews: Kane, Current Opinion in Immunology, 2000 (doi:10.1016/S0952-7915(00)00083-2): TCR signaling review.  August, The Journal Of Biochemistry And Celullar Biology, 2002 (doi:10.1016/S1357-2725(02)00068-7): Lck phosphorylates and activates ZAP70, Itk and Rlk. Zap70 phosphorylates LAT and SLP76. Itk and Rlk phosphorylate PLCg.  Saito, Immunological Reviews, 2003 (PMID:12670402): Negatve feedback of T cell activation.  Huang, Journal of Biological Chemistry, 2004 (doi:10.1074/jbc.R400012200): Review on TCR signaling.  Smith-Garvin, Annual Review of Immunology, 2009 (doi:10.1146/a
- LAT: levels 0-1. HGNC:18874  Reviews: Leo, Current Opinion In Immunology, 2002 (doi:10.1172/JCI200214942): Grb2-Sos complex is recruited to phosphorylated LAT.  Huang, Journal Of Biological Chemistry, 2004 (doi:10.1074/jbc.R400012200): Review on TCR signaling.  Smith-Garvin, Annual Review of Immunology, 2009 (doi:10.1146/annurev.immunol.021908.132706): TCR signaling and activation.  Readinger, Immunological Reviews, 2009 (doi:10.1111/j.1600-065X.2008.00757.x): Review on Tec kinases.  Brownlie, Nature Reviews. Immunology, 2013 (doi:10.1038/nri3403): Review on TCR signaling.  Bartelt, Wiley interdisciplinary rev
- SLP-76: symbol LCP2; levels 0-1. HGNC:6529  Reviews: Schaefer, Current Opinion In Immunology, 2000 (doi:10.1016/S0952-7915(00)00088-1): ZAP70 mediates SLP76 phosphorylation.  Leo, Current Opinion In Immunology, 2002 (doi:10.1172/JCI200214942): LCP2 (SLP76) is recruited to LAT through GADS(GRAP2), where it is phosphorylated.  Huang, Journal Of Biological Chemistry, 2004 (doi:10.1074/jbc.R400012200): Review on TCR signaling.  Qi, Science's STKE : signal transduction knowledge environment, 2007 (doi:10.1126/stke.3962007pe39): On SLP-76 - ITK interaction.  Felices, Advances In Immunology, 2007 (doi:10.1016/S0065-2776(06)93004-1):
- PIK3CD, P110: symbol PI3K; levels 0-1. HGNC:8975  Reviews: Vanhaesebroeck, the Biochemical Journal, 2000 (doi:10.1042/0264-6021:3460561): PI3K, PDK, and Akt activation.  Bauer, Molecular Immunology, 2002 (doi:10.1016/S0161-5890(02)00011-1): PKC and Akt are partners in TCR/CD28 signaling.  Okkenhaug, Biochemical Society Transactions, 2004: PI3K role in T cell activation.  Huang, Journal Of Biological Chemistry, 2004 (doi:10.1074/jbc.R400012200): Review on TCR signaling.  Schulze-Luehrmann, Immunity, 2006 (doi:10.1016/j.immuni.2006.10.010): TCR signaling to NFkB.  Saibil, Current Opinion in Immunology, 2007 (doi:10.1016/j.coi.2007.08
- BCAP: symbol PIK3AP1; levels 0-1. HGNC:30034  Troutman, Cell Cycle, 2012 (doi:10.4161/cc.21572)
- IRAK4: levels 0-1. HGNC:17967  Reviews: Kawai, Cell Death and Differentiation, 2006 (doi:10.1038/sj.cdd.4401850)  Chattopadhyay, Cytokine & growth factor reviews, 2014 (doi:10.1016/j.cytogfr.2014.06.002)  Troutman, Cell Cycle, 2012 (doi:10.4161/cc.21572)  Papers: George, Journal of Biological Chemistry, 2011 (doi:10.1074/jbc.M110.159996) - In Human embryonic kidney (HEK) 293 cells.
- IRAK1: levels 0-1. Reviews: Kawai, Cell Death and Differentiation, 2006 (doi:10.1038/sj.cdd.4401850)  Troutman, Cell Cycle, 2012 (doi:10.4161/cc.21572)  Chattopadhyay, Cytokine & growth factor reviews, 2014 (doi:10.1016/j.cytogfr.2014.06.002)  Papers: Muroi, Journal of leucocyte biology, 2008 (doi:10.1189/jlb.0907629) - human embryonic kidney (HEK)293 cell line  George, Journal of Biological Chemistry, 2011 (doi:10.1074/jbc.M110.159996) - In Human embryonic kidney (HEK) 293 cells.
- CSK: levels 0-1. HGNC:2444  Reviews: Torgersen, The Journal of Biological Chemistry, 2001 (10.1074/jbc.C100014200): PAG regulates CSK during TCR signaling.  Davidson, Mollecular And Cellular Biology, 2003 (10.1128/MCB.23.6.2017): PAG interacts with Csk to inhibit Lck activation. TCR ligation induces the disociation of PAG-Csk interaction and promotes T cell activation.  Huang, Journal Of Biological Chemistry, 2004 (10.1074/jbc.R400012200): Review on TCR signaling.  Salmond, Immunological Reviews, 2009 (10.1111/j.1600-065X.2008.00745.x): LCK and FYN function in TCR signaling to activate T Cells.  Schoenborn, Sc
- DAG: levels 0-1. Reviews: Kim, Experimental and Molecular Medicine, 2000 (doi:10.1038/emm.2000.18): PLCg mechanism of action.  Leo, Current Opinion In Immunology, 2002 (doi:10.1172/JCI200214942): DAG is necessary for PKCth(PRKCQ) activation.  Saibil, Current Opinion in Immunology, 2007 (doi:10.1016/j.coi.2007.08.005): Anergy and Cell Cycle.  Smith-Garvin, Annual Review of Immunology, 2009 (doi:10.1146/annurev.immunol.021908.132706): TCR signaling and activation.  Stone, Genes and Cancer, 2011 (doi:10.1177/1947601911408082): RASGRP1 activation.  Brownlie, Nature Reviews. Immunology, 2013 (doi:10.1038/nri3403):
- DGKz and DGKa: symbol DGKZ; levels 0-1. HGNC:2857 HGNC:2849  Reviews: Saibil, Current Opinion in Immunology, 2007 (doi:10.1016/j.coi.2007.08.005): Anergy and Cell Cycle.  Stone, Genes and Cancer, 2011 (doi:10.1177/1947601911408082): RASGRP1 activation.  Riese, Frontiers in Cell and Developmental Biology, 2016 (doi:10.3389/fcell.2016.00108): DGKs  Krishna, Frontiers in Immunology, 2013 (doi:10.3389/fimmu.2013.00178): DGKs
- Glk: symbol MAP4K3; levels 0-1. HGNC:6865  Reviews: Isakov, Frontiers In Immunology, 2012 (doi:10.3389/fimmu.2012.00273): Signals from CD28 to PKC theta.  Chuang, Advances in Immunology, 2015 (doi:10.1016/bs.ai.2015.09.006): MAP4Ks in Immunity.  Papers: Chuang, Nature Immunology, 2011 (doi:10.1038/ni.2121): GLK activates PKC theta (pThr538) directly to induce NFkB activation. -  In Jurkat T cells.
- PRKCQ: symbol PKCtheta; levels 0-1. HGNC:9410  Reviews: Coudronniere, PNAS, 2000 (doi:10.1073/pnas.060028097): TCR/CD28 activate NFkB through PKC theta  Isakov, Annual Reviews. Immunology, 2002 (doi:10.1146/annurev.immunol.20.120701.074321): PKC theta in TCR/CD28 signaling.  Huang, Journal Of Biological Chemistry, 2004 (doi:10.1074/jbc.R400012200): Review on TCR signaling.  Schulze-Luehrmann, Immunity, 2006 (doi:10.1016/j.immuni.2006.10.010): TCR signaling to NFkB.  Miller, Immunological Research, 2009 (doi:10.1007/s12026-009-8097-6): CD28 mediates PKCth recruitment to the immunological synapse.  Smith-Garvin, Annual Review of I
- GAB2: levels 0-1. HGNC:14458  Reviews: Saito, Immunological Reviews, 2003 (PMID:12670402): Negatve feedback of T cell activation.  Bartelt, Wiley interdisciplinary reviews. Systems biology and medicine, 2013 (doi:10.1002/wsbm.1194): LAT integrate signals from TCR.  Papers: Yamasaki, Journal of Biological Chemistry, 2001 (doi:10.1074/jbc.M105384200): GAB2 recruitment and activation. - In T cell lines: 21-1-8, Jurkat and 2B4.   Yamasaki, Mollecular And Cellular Biology, 2003 (doi:10.1128/MCB.23.7.2515): GAB2 interacts with GRAP2 and GRB2 for inhibiting TCR signals. - Jurkat T, Jurkat J.EcoR cells, LAT-deficient J
- GADS: symbol GRAP2; levels 0-1. HGNC:4563  Reviews: Leo, Current Opinion In Immunology, 2002 (doi:10.1172/JCI200214942): LCP2(SLP76) is recruited to LAT through GADS(GRAP2), where it is phosphorylated.  Smith-Garvin, Annual Review of Immunology, 2009 (doi:10.1146/annurev.immunol.021908.132706): TCR signaling and activation.  Bartelt, Wiley interdisciplinary reviews. Systems biology and medicine, 2013 (doi:10.1002/wsbm.1194): LAT integrate signals from TCR.  Roncagalli, Nature Immunology, 2014 (10.1038/ni.2843): GADS interacts constitutively with SLP76.   Malissen, Nature Immunology, 2014 (doi:10.1038/ni.2959): LAT signalosom
- RASA1: levels 0-1. RASA1, GAP
- VAV1: levels 0-1. HGNC:12657  Reviews: Leo, Current Opinion In Immunology, 2002 (doi:10.1172/JCI200214942): Grb2-Sos complex is recruited to phosphorylated LAT.  Tybulewicz, Current Opinion in Immunology, 2005 (doi:10.1016/j.coi.2005.04.003): Review on VAV proteins.   Smith-Garvin, Annual Review of Immunology, 2009 (doi:10.1146/annurev.immunol.021908.132706): TCR signaling and activation.  Riha, Self/nonself, 2010 (doi:10.4161/self.1.3.12968): CD28 co-signaling.  Kannan, The International Journal of Biochemistry and Cell Biology, 2012 (doi:10.1016/j.biocel.2012.08.023): TCR signaling review.  Brownlie, Nature R
- VAV2: levels 0-1. HGNC:12658  Papers: Tartare-Deckert, Journal of Biological Chemistry, 2001 (doi:10.1074/jbc.M010588200): Vav2 and Vav1 activate c-Fos Serum Response Element. - In Simian virus 40 T antigen-transfected human leukemic Jurkat T cells (Jurkat-TAg) and Jurkat clone JE6.1.  Charvet, The Journal of Biological Chemistry, 2002 (doi:10.1074/jbc.M111627200): VAV1 and VAV2 mediate SRF activation and c-FOS expresion through RAC1/CDC42 pathways. - In Jurkat T cells (clone JE6.1), and simian virus 40 T antigen-transfected human leukemic Jurkat T cells (Jurkat-TAg).  Foucault, BLOOD,2005 (doi:10.1182/blood-20
- ASH: symbol GRB2; levels 0-1. HGNC:4566  Reviews: Zhang, The Journal of Biological Chemistry, 2000 (doi:10.1074/jbc.M000404200): GRB2, GADS y PLC gamma 1 are recruited to phosphorylated LAT.  Leo, Current Opinion In Immunology, 2002 (doi:10.1172/JCI200214942): Grb2-Sos complex is recruited to phosphorylated LAT.  Smith-Garvin, Annual Review of Immunology, 2009 (doi:10.1146/annurev.immunol.021908.132706): TCR signaling and activation.  Riha, Self/nonself, 2010 (doi:10.4161/self.1.3.12968): CD28 co-signaling.  Bartelt, Wiley interdisciplinary reviews. Systems biology and medicine, 2013 (doi:10.1002/wsbm.1194): LAT integrate
- SOS1: symbol SOS; levels 0-1. HGNC:11187  Reviews: Leo, Current Opinion In Immunology, 2002 (doi:10.1172/JCI200214942): Grb2-Sos complex is recruited to phosphorylated LAT.  Smith-Garvin, Annual Review of Immunology, 2009 (doi:10.1146/annurev.immunol.021908.132706): TCR signaling and activation.  Riha, Self/nonself, 2010 (doi:10.4161/self.1.3.12968): CD28 co-signaling.  Bartelt, Wiley interdisciplinary reviews. Systems biology and medicine, 2013 (doi:10.1002/wsbm.1194): LAT integrate signals from TCR.  Jun, Frontiers in Immunology, 2013 (doi:10.3389/fimmu.2013.002399): Regulation of Ras activation.  Bagalopalan, Journal of
- GSK3b: levels 0-1. HGNC:4617  Reviews: Smith-Garvin, Annual Review of Immunology, 2009 (doi:10.1146/annurev.immunol.021908.132706): TCR signaling and activation.  Riha, Self/nonself, 2010 (doi:10.4161/self.1.3.12968): CD28 co-signaling.  Hemmings, Cold Spring Harbor Perspectives in Biology, 2012 (doi:10.1101/cshperspect.a011189): PI3K pathway.  Newton, Frontiers in Immunology, 2012 (doi:10.3389/fimmu.2012.00151): PTEN in T cells.  Okkenhaug, Annual Reviews. Immunology, 2013 (doi:10.1146/annurev-immunol-032712-095946): Signaling by PI3K.  Hermida, Advances in Biological Regulation, 2017 (doi:10.1016/j.jbior.2017.
- HPK1: symbol MAP4K1; levels 0-1. HGNC:6863  Reviews: Chuang, Advances in Immunology, 2015 (doi:10.1016/bs.ai.2015.09.006): MAP4Ks in Immunity.
- GADD45A: levels 0-1. HGNC:4095  Reviews: Rudd, Nature Immunoogy, 2005 (doi:10.1038/ni0405-368): Pathways of P38a activation in T cells.  Papers: Salvador, Nature Immunology, 2005 (doi:10.1038/ni1176): P38 pathway mediated by ZAP70. - In murine CD4 and CD8 T cells.
- NEMO, IKKG: symbol IKBKG; levels 0-1. HGNC:5961  Reviews: Schulze-Luehrmann, Immunity, 2006 (doi:10.1016/j.immuni.2006.10.010): TCR signaling to NFkB.  Smith-Garvin, Annual Review of Immunology, 2009 (doi:10.1146/annurev.immunol.021908.132706): TCR signaling and activation.  Riha, Self/nonself, 2010 (doi:10.4161/self.1.3.12968): CD28 co-signaling.  Blonska, Cell Research, 2011 (doi:10.1038/cr.2010.182):  NFkB activation by CARMA.  Kannan, The International Journal of Biochemistry and Cell Biology, 2012 (doi:10.1016/j.biocel.2012.08.023): TCR signaling review.
- IKBa: symbol NFKBIA; levels 0-1. HGNC:7797  Reviews: Isakov, Annual Reviews. Immunology, 2002 (doi:10.1146/annurev.immunol.20.120701.074321): PKC theta in TCR/CD28 signaling.  Schulze-Luehrmann, Immunity, 2006 (doi:10.1016/j.immuni.2006.10.010): TCR signaling to NFkB.  Smith-Garvin, Annual Review of Immunology, 2009 (doi:10.1146/annurev.immunol.021908.132706): TCR signaling and activation.  Riha, Self/nonself, 2010 (doi:10.4161/self.1.3.12968): CD28 co-signaling.  Papers: Bauer, The Journal of Biological Chemistry, 2001 (doi:10.1074/jbc.M103098200): Akt and PKCtheta activation of NFkB. - In transfected Jurkat T cells.
- CHUK_IKBKB: symbol IKBKB; levels 0-1. HGNC:5960 HGNC:1974  Reviews: Isakov, Annual Reviews. Immunology, 2002 (doi:10.1146/annurev.immunol.20.120701.074321): PKC theta in TCR/CD28 signaling.  Schulze-Luehrmann, Immunity, 2006 (doi:10.1016/j.immuni.2006.10.010): TCR signaling to NFkB.  Smith-Garvin, Annual Review of Immunology, 2009 (doi:10.1146/annurev.immunol.021908.132706): TCR signaling and activation.  Riha, Self/nonself, 2010 (doi:10.4161/self.1.3.12968): CD28 co-signaling. Indirect.  Blonska, Cell Research, 2011 (doi:10.1038/cr.2010.182):  NFkB activation by CARMA.  Lupino, The Journal Immunology, 2012 (doi:10.4049/jimmunol.1
- MAPK8/9, JNK1/2: symbol JNK; levels 0-1. HGNC:20184 HGNC:6886  Reviews: Rincón, Oncogene, 2001 (doi: 10.1038/sj.onc.1204382): MAP kinases in T cell activation.  Dong, Annual Review of Immunology, 2002 (doi:10.1146/annurev.immunol.20.091301.131133): MAP kinases in immune response.  Cuenda, The International Journal of Biochemistry and Cell Biology, 2002 (PMID:10785355): MKK4 activates JNK.  Symons, TRENDs in Immunology, 2006 (doi:10.1016/j.it.2005.11.007): MLK3 promotes JNK activation in Jurka T cells.  Riha, Self/nonself, 2010 (doi:10.4161/self.1.3.12968): CD28 co-signaling. Indirect.  Meng, Protein and Cell, 2011 (doi:10.1007/s13238
- ERK1/2, MAPK1/3: symbol ERK; levels 0-1. HGNC:6877 HGNC:6871  Reviews: Kane, Current Opinion in Immunology, 2000 (doi:10.1016/S0952-7915(00)00083-2): TCR signaling review.  Rincón, Oncogene, 2001 (doi: 10.1038/sj.onc.1204382): MAP kinases in T cell activation.  Dong, Annual Review of Immunology, 2002 (doi:10.1146/annurev.immunol.20.091301.131133): MAP kinases in immune response.  Isakov, Annual Reviews. Immunology, 2002 (doi:10.1146/annurev.immunol.20.120701.074321): PKC theta in TCR/CD28 signaling.  Tybulewicz, Current Opinion in Immunology, 2005 (doi:10.1016/j.coi.2005.04.003): Review on VAV proteins. Indirect role in ERK activatio
- P38a: levels 0-1. HGNC:6876  Reviews: Kane, Current Opinion in Immunology, 2000 (doi:10.1016/S0952-7915(00)00083-2): TCR signaling review.  Dong, Annual Review of Immunology, 2002 (doi:10.1146/annurev.immunol.20.091301.131133): MAP kinases in immune response.  Rudd, Nature Immunoogy, 2005 (doi:10.1038/ni0405-368): Pathways of P38a activation in T cells.  Symons, TRENDs in Immunology, 2006 (10.1016/j.it.2005.11.007): MLK3 promotes JNK activation in Jurka T cells.  Papers: Salojin, Journal of Immunology, 1999 (PMID: 10395678): TCR and CD28 are coupled through Zap70 to the activation of Vav-Rac1-p38 pathway.  - In
- IP3: levels 0-1. Reviews: Kim, Experimental and Molecular Medicine, 2000 (doi:10.1038/emm.2000.18): PLCg mechanism of action.  Smith-Garvin, Annual Review of Immunology, 2009 (doi:10.1146/annurev.immunol.021908.132706): TCR signaling and activation.  Bartelt, Wiley interdisciplinary reviews. Systems biology and medicine, 2013 (doi:10.1002/wsbm.1194): LAT integrate signals from TCR.
- LIK: symbol ITK; levels 0-1. HGNC:6171  Reviews: Schaeffer, Current Opinion In Immunology, 2000 (doi:10.1016/S0952-7915(00)00088-1): Lck phosphorylates Itk and Rlk, and they phosphorylate and activates PLCg. Itk requires PIP3. ZAP70 indirectly mediates Itk phosphorylation. Rlk phosphorylates SLP76.  Kane, Current Opinion in Immunology, 2000 (doi:10.1016/S0952-7915(00)00083-2): TCR signaling review.  August, International Journal of Biochemistry, 2002 (doi:10.1016/S1357-2725(02)00068-7): Lck phosphorylates and activates ZAP70, Itk and Rlk. Zap70 phosphorylates LAT and SLP76. Itk and Rlk phosphorylate PLCg.  Okkenhaug, Bioc
- Malt1: levels 0-1. Reviews: Schulze-Luehrmann, Immunity, 2006 (doi:10.1016/j.immuni.2006.10.010): TCR signaling to NFkB.  Smith-Garvin, Annual Review of Immunology, 2009 (doi:10.1146/annurev.immunol.021908.132706): TCR signaling and activation.  Riha, Self/nonself, 2010 (doi:10.4161/self.1.3.12968): CD28 co-signaling.  Blonska, Cell Research, 2011 (doi:10.1038/cr.2010.182):  NFkB activation by CARMA.
- MAP2K1/2: symbol MAP2K1; levels 0-1. HGNC:6840 HGNC:6842   Reviews: Dong, Annual Review of Immunology, 2002 (doi:10.1146/annurev.immunol.20.091301.131133): MAP kinases in immune response.  Smith-Garvin, Annual Review of Immunology, 2009 (doi:10.1146/annurev.immunol.021908.132706): TCR signaling and activation.  Meng, Protein and Cell, 2011 (doi:10.1007/s13238-011-1113-3):Review of cJun.  Papers: Appleman, Journal of Immunology, 2002, (doi:10.4049/jimmunol.168.6.2729): CD28 and TCR signals mediate PI3K activation and Cell Cycle progression. - In human primary T cells.  Charvet, The Journal of Biological Chemistry, 2002 (doi:10.107
- MEKK1: symbol MAP3K1; levels 0-1. HGNC:6848  Reviews: Symons, TRENDs in Immunology, 2006 (10.1016/j.it.2005.11.007): MLK3 promotes JNK activation in Jurka T cells.  Chuang, Advances in Immunology, 2015 (doi:10.1016/bs.ai.2015.09.006): MAP4Ks in Immunity.
- MEK4, MKK4, JNKK1: symbol MAP2K4; levels 0-1. HGNC:6844  Reviews: Dong, Annual Review of Immunology, 2002 (doi:10.1146/annurev.immunol.20.091301.131133): MAP kinases in immune response.  Cuenda, The International Journal of Biochemistry and Cell Biology, 2002 (PMID:10785355): MKK4 activates JNK.  Symons, TRENDs in Immunology, 2006 (10.1016/j.it.2005.11.007): MLK3 promotes JNK activation in Jurka T cells.  Meng, Protein and Cell, 2011 (doi:10.1007/s13238-011-1113-3):Review of cJun.  Chuang, Advances in Immunology, 2015 (doi:10.1016/bs.ai.2015.09.006): MAP4Ks in Immunity.
- MEKK11 or MLK3: symbol MAP3K11; levels 0-1. HGNC:6850  Reviews: Symons, TRENDs in Immunology, 2006 (10.1016/j.it.2005.11.007): MLK3 promotes JNK activation in Jurka T cells.  Chuang, Advances in Immunology, 2015 (doi:10.1016/bs.ai.2015.09.006): MAP4Ks in Immunity.

This is TCR_TLR5_MergedModel_17July2018 (GINsim logical model, repository sybila/biodivine-boolean-models). (part 1 of 3)